MNXR96762: Chloride transport via formate countertransport (2:1)

Reaction: formate (MNXM39) [side 1] + 2 chloride (MNXM735978) [side 2] = formate (MNXM39) [side 2] + 2 chloride (MNXM735978) [side 1]
Mass and charge balanced. Transport between compartments.

The same reaction in each source database:
- BiGG CLFORtex2 (Chloride transport via formate countertransport (2:1)): 2 Chloride [cytosol] + Formate [extracellular] = Formate [cytosol] + 2 Chloride [extracellular]
- VMH HMR_8670: 2 Chloride [extracellular] + Formate [cytosol] => 2 Chloride [cytosol] + Formate [extracellular]
